N(6)-cyclohexyladenosine
organism not stated, Comparative Toxicogenomics Database, MeSH C027513

Interactions in context:
- N(6)-cyclohexyladenosine binds to and results in increased activity of ADORA1 protein (PMID 11043458, 8720578, 9690854)
